Phosphorylation is the switch that turns PEA-15 from tumor suppressor to tumor promoter
Phosphorylation is the switch that turns PEA-15 from tumor suppressor to tumor promoter. Florian J. Sulzmaier, et al. Small GTPases. 2012 Jul 1;3(3):173-177. PMC3442804

Figure 2. PEA-15 function is determined by phosphorylation. Only unphosphorylated PEA-15 has been associated with tumor-suppressor functions so far. In this state PEA-15 interacts with ERK preventing ERK nuclear translocation and activation of nuclear targets. Phosphorylation at Ser104 by protein kinase C (PKC), which can be induced by phorbol esters (PMA) or epidermal growth factor (EGF), blocks ERK binding of PEA-15. This reverses the effects PEA-15 has on MAPK/ERK signaling, resulting in elevated transcription and cell proliferation. Phosphorylation at Ser116 by calcium calmodulin kinase II (CamKII) or AKT promotes PEA-15 binding to FADD. Thereby it blocks death receptor activated apoptosis. For this function PEA-15 phosphorylation at Ser104 is not required (*). Ser116 phosphorylated PEA-15 retains its ability to activate PLD1 and can thereby enhance ERK pathway activation. The phosphorylated states of PEA-15 have been implicated in tumor progression and have been found to induce higher tumor cell invasion and increased tumor cell survival.

Possible Homo sapiens genes, matched automatically to the figure's text: EGF, FADD, HRAS, PLD1
